Regulator: TNC
Type: protein
Organism: Homo sapiens
Identifier: P24821
Protein name: Tenascin

Targets:
- TNC up-regulates the activity of A2/b1 integrin (complex) by binding. PMID 19838819
- TNC up-regulates the activity of A8/b1 integrin (complex) by binding. PMID 7559467
- TNC up-regulates the activity of A9/b1 integrin (complex) by binding. PMID 24241034, PMID 19838819
- TNC up-regulates the activity of ANXA2 by binding. PMID 19838819
- TNC up-regulates the activity of Av/b1 integrin (complex) by binding. PMID 38058842
- TNC up-regulates the activity of Av/b3 integrin (complex) by binding. PMID 38058842
- TNC up-regulates the activity of Av/b6 integrin (complex) by binding. PMID 25793576
- TNC up-regulates the activity of SDC1 by binding. PMID 19838819
- TNC up-regulates the activity of SDC4 by binding. PMID 19838819
- TNC up-regulates the activity of a7/b1 integrin (complex) by binding. PMID 19838819
- TNC down-regulates the activity of FN1 by binding. PMID 11731446